Organism: Mus musculus
Source: PhosphoSitePlus regulatory sites

Modified sites with a known effect (1):
- S173 phosphorylation: WNKRTRVsTK_____ | function: protein stabilization | process: signaling pathway regulation | note: Regulates HIF1 pathway | PMID 32641832

Protein: Ndufs4 (NADH:ubiquinone oxidoreductase core subunit S4)
Protein type: EC 1.6.5.3; EC 1.6.99.3; Energy Metabolism - oxidative phosphorylation; Mitochondrial; Oxidoreductase
UniProt: Q9CXZ1
